Candidate Homo sapiens genes, from OCR of the figure and alias matching: FAS, CDH6, MSC, AIMP1, AIMP2

Caption: Aminoacyl-tRNA synthetases and potential therapeutic applications. (A) BC-LI-0186 binds to the RagD interacting site of LRS, thus suppressing the lysosomal localization and activity of mTORC1. (B) BC-DXI-843 promotes the degradation of AIMP2-DX2 by blocking the interaction between AIMP2-DX2 and HSP70, thereby inducing cancer cell apoptosis. (C) BC-K-YH16899 not only blocks the interaction of KRS and 67LR by binding to KRS, but also reduces the KRS membrane localization by restraining the flexible N-ext of KRS. (D) Macrophages secretes GRS under the stimulation of Fas ligand released by tumor cells. The secreted GRS interacts with specific ERK-activated tumor cells through CDH6, thereby enhancing PP2A activity by releasing PP2A from CDH6. The activated PP2A inhibits ERK signaling by binding to ERK and thus induces apoptosis of cancer cells. (E) AIMP1 inhibits the lung metastasis of melanoma cells in mice through macrophage-mediated activation of NK cells. AIMP1 induces macrophages to produce TNF-α, which partially activates NK cells. Meanwhile, the activation of NK cells requires the direct contact between NK cells and macrophages. (F) The knockdown of RARS-MAD1L1 using siRARS-005 or siMAD1L1-003 inhibits cancer development by suppressing FBP/c-Myc pathway. ARSs, aminoacyl-tRNA synthetases; LRS, leucyl-tRNA synthetase; mTORC1, mammalian target of rapamycin complex 1; AIMP2-DX2, AIMP2 lacking exon 2; HSP70, heat shock protein 70; KRS, lysyl-tRNA synthetase; 67LR, 67-kDa laminin receptor; GRS, glycyl-tRNA synthetase; CDH6, cadherin-6; PP2A, phosphatase 2A; ERK, extracellular signal-regulated kinase; AIMP1, ARS-interacting multifunctional protein 1; TNF-α, tumor necrosis factor α; NK cell, natural killer cell; RARS, arginyl-tRNA synthetase; MAD1L1, mitotic arrest deficient 1-like 1; FBP, FUSE-binding protein.
Paper: Roles of Aminoacyl-tRNA Synthetases in Cancer. Zheng Zhou, et al. Front Cell Dev Biol. 2020;8:599765. PMC7729087, FIGURE 4
Pathway figure: Aminoacyl-tRNA synthetases and potential therapeutic applications
